Organism: Homo sapiens

Ligands in cell-cell communication lists:
1. 24-Epibrassinolide: listed by MetaLinksDB; metabolite binding; score 360
2. ADP: listed by MetaLinksDB; metabolite binding; score 360
3. Adenosine triphosphate: listed by MetaLinksDB; metabolite binding; score 413
4. Glycerol: listed by MetaLinksDB; metabolite binding; score 224
5. L-Fucose: listed by MetaLinksDB; metabolite binding; score 345
6. PG(16:0/18:0): listed by MetaLinksDB; metabolite binding; score 370
7. Polyethylene glycol: listed by MetaLinksDB; metabolite binding; score 413
8. Sodium: listed by MetaLinksDB; metabolite binding; score 286

Receptor: ADGRA1
Protein name: Adhesion G protein-coupled receptor A1